Ortholog: tetrahydromethanopterin S-methyltransferase subunit C
KEGG ortholog K00579
Symbol: mtrC
EC: 7.2.1.4

## Reactions catalysed
  5-Methyl-5,6,7,8-tetrahydromethanopterin + Coenzyme M + 2 Sodium cation(side 1) <=> 5,6,7,8-Tetrahydromethanopterin + 2-(Methylthio)ethanesulfonate + 2 Sodium cation(side 2) (R04347)
  5-Methyl-H4SPT + Coenzyme M + 2 Sodium cation(side 1) <=> Tetrahydrosarcinapterin + 2-(Methylthio)ethanesulfonate + 2 Sodium cation(side 2) (R12291)

## Pathways
  Methane metabolism (map00680)
  Metabolic pathways (map01100)
  Microbial metabolism in diverse environments (map01120)
  Carbon metabolism (map01200)

## Modules
  Methanogenesis, acetate => methane (M00357)
  Methanogenesis, CO2 => methane (M00567)

## Functional classification
  Enzymes > 7. Translocases > 7.2  Catalysing the translocation of inorganic cations > 7.2.1  Linked to oxidoreductase reactions > 7.2.1.4  tetrahydromethanopterin S-methyltransferase

## Cross-references
  COG: COG4061
  GO: 0030269

## References
  Hippler B and Thauer RK. The energy conserving methyltetrahydromethanopterin:coenzyme M methyltransferase complex from methanogenic archaea: function of the subunit MtrH. FEBS Lett 449:165-8 (1999) doi:10.1016/s0014-5793(99)00429-9
  Welander PV and Metcalf WW. Loss of the mtr operon in Methanosarcina blocks growth on methanol, but not methanogenesis, and reveals an unknown methanogenic pathway. Proc Natl Acad Sci U S A 102:10664-9 (2005) doi:10.1073/pnas.0502623102
